Organism: Homo sapiens

Complexes listed under this subunit:
[this subunit] x2 [PDB; PDB:6qvb, PDB:6qvd, PDB:6qvc, PDB:8wxi, PDB:6qvu, PDB:6coz, PDB:6qv6, PDB:6coy]

Subunit: CLCN1